YBT1, bile acid-transporting ATPase YBT1 (Saccharomyces cerevisiae S288c)

Lipid-related gene in the LIPID MAPS Proteome Database (LMP006882). Gene ID 850678. UniProt P32386.

Synonyms: BAT1
GO function: ATP binding (IEA); bile acid-exporting ATPase activity (IMP)
GO process: bile acid and bile salt transport (IMP); calcium ion transport (IEA)
GO component: fungal-type vacuole (IDA); integral component of membrane (IEA)
Domains: AAA+ ATPase domain; ABC transporter type 1, transmembrane domain; ABC transporter, conserved site; ABC_transporter-like; P-loop containing nucleoside triphosphate hydrolase